ASB2 (Homo sapiens): relations recorded in PhosphoSitePlus

ASB2 has its phosphorylation controlled by MAPK1 [PMID 24044920]; MAPK3 [PMID 24044920].